sybu (ZFIN:ZDB-GENE-060929-1202)
GO-CAM causal activity model. Organism: Danio rerio.

Annotated activities:
- sybu acts causally upstream of or within regulation of Wnt signaling pathway (part of dorsal/ventral axis specification) [PMID 15110047]
- sybu acts causally upstream of or within regulation of canonical Wnt signaling pathway [PMID 15110047]
- sybu acts causally upstream of or within determination of dorsal identity [PMID 20150281]
- sybu has protein binding [PMID 20150281]